Organism: Homo sapiens

Steps (the source gives no order; links and order are inferred where one step's product is used by another):

(1) factor XII -> factor XIIa (autocatalysis on polyanionic molecules)
Inputs: factor XII:β-amyloid fibril:Zn2+
Outputs: Aβ:Zn2+ aggregates + FXIIa
Takes place in: extracellular region
Catalyst: factor XII:β-amyloid fibril:Zn2+, serine-type endopeptidase activity (active unit: FXIIa) (EC 3.4.21.-)
Binding of factor XII (FXII) to negatively charged β-amyloid (βA) aggregates, a hallmark of Alzheimer's disease (AD), enables either proteolytic autoactivation of FXII or cleavage by plasma kallikrein, leading to the generation of FXIIa (Joseph K et al., 1999; Bergamaschini L et al., 2001; Zamolodchikov D et al., 2015; Chen ZL et al., 2023). The presence of Zn²⁺ ions enhances FXII activation on βA aggregates (Shibayama Y et al., 1999). Once activated, FXIIa cleaves plasma prekallikrein (PK, the zymogen encoded by KLKB1) to produce active kallikrein, which in turn amplifies the cascade by further activating FXII. Kallikrein, in turn, enzymatically cleaves high molecular-weight kininogen (HMWK), leading to the release of the proinflammatory mediator bradykinin. FXIIa also exhibits procoagulant activity by activating factor XI (FXI) (Schmaier AH, 2016a,b).
Studies have shown that Aβ aggregates enhance FXII activation both in vitro and in vivo (Shibayama Y et al., 1999; Joseph K et al., 1999; Bergamaschini L et al., 2001; Zamolodchikov D et al., 2015, 2016; Chen ZL et al., 2019; reviewed by Kaplan AP et al., 2024). Elevated kallikrein activity and increased levels of cleaved HMWK in the cerebrospinal fluid, along with higher plasma concentrations of FXIIa, cleaved HMWK, and bradykinin, have been observed in AD patients and correlated with AD pathology and cognitive impairment (Bergamaschini L et al., 1998; Yamamoto-Imoto H et al., 2018; Singh PK et al., 2020). In post-mortem studies, Aβ plaques from the brain tissue of AD patients were found to contain both FXII and bradykinin (Yasuhara O et al., 1994; Singh PK et al., 2020). A similar activation of the FXII-induced kallikrein–kinin system has been observed in Alzheimer’s mouse models and in wild-type mice injected with Aβ aggregates (Zamolodchikov D et al., 2015; Chen ZL et al., 2017; reviewed by Kaplan AP et al., 2024). Additionally, Alzheimer’s patients exhibit increased plasma levels of FXI, which contribute to FXII-induced thrombin formation (Zamolodchikov D et al., 2016; Begic E et al., 2020; Schmaier AH, 2016a,b). These findings suggest that activation of FXII by Aβ aggregates may contribute to vascular dysfunction, prothrombotic state, and neuroinflammation associated with Alzheimer’s disease pathology.
Where:
  factor XII:β-amyloid fibril:Zn2+ = complex of Aβ:Zn2+ aggregates, factor XII (F12)
  Aβ:Zn2+ aggregates = complex of Zn2+, Beta amyloid fibril
  FXIIa = complex of F12(373-615), F12
PMID: 28242605, 9651139, 32804133, 32173555, 30310850, 25775543, 35086137, 37639602, 10596854, 39768131, 26613657, 9884356, 7987673, 11164277, 26565070, 37276883, 26817920, 38906341
Follows, from another pathway: FXII binds plasma polyanionic molecules
Followed by: step 2

(2) FXII binds β-amyloid fibril:Zn2+
Inputs: Aβ:Zn2+ aggregates + factor XII (F12)
Outputs: factor XII:β-amyloid fibril:Zn2+
Takes place in: extracellular region
Inhibited by: lecanemab:Aβ protofibrils (active unit: BAN-2401 (12202))
Aggregated amyloid beta (Aβ) peptides, such as APP(672-711) and APP(672-713), a hallmark of Alzheimer's disease (AD), provide a negatively charged surface that facilitates the binding and activation of factor XII (FXII) (Joseph K et al., 1999; Bergamaschini L et al., 2001; Zamolodchikov D et al., 2015, 2016). Surface-bound FXII is converted to its active form, FXIIa, which subsequently initiates the kallikrein-kinin system, leading to the release of proinflammatory mediators such as bradykinin. Active FXIIa may also contribute to blood clot formation (Schmaier AH, 2016a, b). The interaction between Aβ aggregates and FXII may contribute to vascular dysfunction, prothrombotic state, and neuroinflammation associated with Alzheimer’s disease pathology. Therapeutic antibody lecanemab targets Aβ plaques blocking this interaction (Chen ZL et al., 2023; Johannesson M et al., 2024).
Where:
  lecanemab:Aβ protofibrils = complex of Aβ:Zn2+ aggregates, BAN-2401 (12202)
PMID: 10596854, 26613657, 25775543, 11164277, 26565070, 26817920, 38906341, 37639602
Followed by: step 1

Genes (2): 12202, F12

Pathway: Aggregated β-amyloid induces FXII autocatalysis
Reactome R-HSA-9936900

Part of: Defects of contact activation system and kallikrein-kinin system

Alzheimer’s disease (AD) is characterized by the accumulation and aggregation of amyloid beta (Aβ) peptides, such as APP(672–711) and APP(672–713), which primarily accumulate in the brain as plaques and are also detectable in the plasma of AD patients. Aggregated Aβ peptides provide a negatively charged surface that facilitates the binding of factor XII (FXII) (Joseph K et al., 1999; Bergamaschini L et al., 2001; Zamolodchikov D et al., 2015). Surface-bound FXII is converted to its active form, FXIIa, which subsequently activates plasma prekallikrein, converting it into the active enzyme kallikrein. Kallikrein, in turn, enzymatically cleaves high molecular-weight kininogen (HMWK), leading to the release of the proinflammatory mediator bradykinin. FXIIa also exhibits procoagulant activity by activating factor XI (FXI) (Schmaier AH, 2016a,b).
Studies have shown that Aβ aggregates enhance FXII activation both in vitro and in vivo (Shibayama Y et al., 1999; Joseph K et al., 1999; Bergamaschini L et al., 2001; Zamolodchikov D et al., 2015, 2016; Chen ZL et al., 2019; reviewed by Kaplan AP et al., 2024). Therapeutic antibodies, such as lecanemab, target Aβ plaques blocking this activation (Chen ZL et al., 2023; Johannesson M et al., 2024). Elevated kallikrein activity and increased levels of cleaved HMWK in the cerebrospinal fluid, along with higher plasma concentrations of FXIIa, cleaved HMWK, and bradykinin, have been observed in AD patients and correlated with AD pathology and cognitive impairment (Bergamaschini L et al., 1998; Yamamoto-Imoto H et al., 2018; Singh PK et al., 2020). In post-mortem studies, Aβ plaques from the brain tissue of AD patients were found to contain both FXII and bradykinin (Yasuhara O et al., 1994; Singh PK et al., 2020). A similar activation of the FXII-induced kallikrein–kinin system has been observed in Alzheimer’s mouse models and in wild-type mice injected with Aβ aggregates (Zamolodchikov D et al., 2015; Chen ZL et al., 2017; reviewed by Kaplan AP et al., 2024). Additionally, Alzheimer’s patients exhibit increased plasma levels of FXI, which contribute to FXII-induced thrombin formation (Zamolodchikov D et al., 2016; Begic E et al., 2020; Schmaier AH, 2016a,b). These findings suggest that interactions between Aβ aggregates and FXII may contribute to vascular dysfunction, prothrombotic state, and neuroinflammation associated with Alzheimer’s disease pathology.
PMID: 28242605, 9651139, 32804133, 32173555, 30310850, 25775543, 37639602, 10596854, 39768131, 26613657, 9884356, 7987673, 11164277, 26565070, 26817920, 38906341